Type: synthetic organic

Targets:
cyclin dependent kinase like 2 [CDKL2] (inhibitor, inhibition; human; PMID 24044867)
death associated protein kinase 3 [DAPK3] (inhibitor, inhibition; pIC50 6.8; human; PMID 24044867)
fms related receptor tyrosine kinase 3 [FLT3] (inhibitor, inhibition; pIC50 8.4; human; PMID 24044867)
leucine rich repeat kinase 2 [LRRK2] (inhibitor, inhibition; pIC50 8.0; human; PMID 24044867)
mitogen-activated protein kinase kinase kinase 10 [MAP3K10] (inhibitor, inhibition; pIC50 7.4; human; PMID 24044867)
mitogen-activated protein kinase kinase kinase 11 [MAP3K11] (inhibitor, inhibition; pIC50 7.8; human; PMID 24044867)
mitogen-activated protein kinase kinase kinase 2 [MAP3K2] (inhibitor, inhibition; pIC50 6.2; human; PMID 24044867)
mitogen-activated protein kinase kinase kinase 9 [MAP3K9] (inhibitor, inhibition; pIC50 7.7; human; PMID 24044867)
SRSF protein kinase 2 [SRPK2] (inhibitor, inhibition; human; PMID 24044867)

Ligand: URMC-099